MNXR119501: reaction in the MetaNetX namespace

Reaction: 2-hydroxyspirilloxanthin (MNXM147729) + 2 an oxidized ferredoxin [iron-sulfur] cluster (MNXM178) + H2O (WATER) = 2 a reduced ferredoxin [iron-sulfur] cluster (MNXM169) + 2 H(+) (MNXM1) + spirilloxanthin (MNXM5931) + O2 (MNXM735438)
Mass and charge balanced.
Compounds:
- 2-hydroxyspirilloxanthin (MNXM147729; chebi:91227), C42H60O3, charge 0, SMILES COC(C)(C)C/C=C/C(C)=C/C=C/C(C)=C/C=C/C(C)=C/C=C/C=C(C)/C=C/C=C(C)/C=C/C=C(C)/C=C/C(O)C(C)(C)OC
- an oxidized ferredoxin [iron-sulfur] cluster (MNXM178; metacycM:Oxidized-ferredoxins), Fe2S2*8, charge 2, SMILES [*][*][Fe+3]1([*][*])[S-2][Fe+3]([*][*])([*][*])[S-2]1
- H2O (WATER; mnx:WATER), H2O, charge 0, SMILES [H]O[H]
- a reduced ferredoxin [iron-sulfur] cluster (MNXM169; metacycM:Reduced-ferredoxins), Fe2S2*8, charge 1, SMILES [*][*][Fe+2]1([*][*])[S-2][Fe+3]([*][*])([*][*])[S-2]1
- H(+) (MNXM1; mnx:PROTON), H, charge 1, SMILES [H+]
- spirilloxanthin (MNXM5931; chebi:35328), C42H60O2, charge 0, SMILES COC(C)(C)C/C=C/C(C)=C/C=C/C(C)=C/C=C/C(C)=C/C=C/C=C(C)/C=C/C=C(C)/C=C/C=C(C)/C=C/CC(C)(C)OC
- O2 (MNXM735438; chebi:15379), O2, charge 0, SMILES O=O

The same reaction in each source database:
- MetaCyc RXN-15626: spirilloxanthin + dioxygen + 2 a reduced ferredoxin [iron-sulfur] cluster + 2 H+ => 2-hydroxyspirilloxanthin + H2O + 2 an oxidized ferredoxin [iron-sulfur] cluster
